Organism: Homo sapiens
Source: DisGeNet, disease

Members (5):
1. SMAD3, TGFB2, TGFB3, TGFBR1, TGFBR2

Category: Loeys-Dietz Aortic Aneurysm Syndrome